Lipoprotein biosynthesis (diacylglyceryl transfer) in Thermotoga petrophila (strain ATCC BAA-488 / DSM 13995 / JCM 10881 / RKU-1)

Class: Protein modification

Member: Phosphatidylglycerol--prolipoprotein diacylglyceryl transferase, gene lgt (Tpet_0767), UniProt A5IKR3, EC 2.5.1.145
  L-cysteinyl-[prolipoprotein] + a 1,2-diacyl-sn-glycero-3-phospho-(1'-sn-glycerol) = an S-1,2-diacyl-sn-glyceryl-L-cysteinyl-[prolipoprotein] + sn-glycerol 1-phosphate + H(+) [RHEA:56712]
  Location: Cell inner membrane; Multi-pass membrane protein
  Evidence for the pathway: by sequence model
